Vtn (MGI:MGI:98940)
Organism: Mus musculus
Type: Gene Ontology causal activity model

Annotated activities:
- Vtn has extracellular matrix binding [PMID 18757743]
- Vtn acts causally upstream of or within extracellular matrix organization [PMID 18757743]
- Vtn acts causally upstream of or within positive regulation of cell-substrate adhesion [PMID 18757743]
- Vtn acts causally upstream of or within cell-matrix adhesion [PMID 15728191]
Other statements:
- Vtn (located in extracellular matrix) [PMID 15728191]